SynGO synapse annotation of SLITRK2
Organism: Homo sapiens
Type: Gene Ontology causal activity model
Rationale: Fig.2: "Overexpression of Slitrk1 and Slitrk2 in cultured neurons increases the amount of presynaptic excitatory and inhibitory contacts". Experimental description: - "E18-19 rat embryos were obtained from Sprague Dawley females (Charles River). Cultures of hippocampal neurons were prepared from the embryos according to previously described protocols" - "Full-length human Slitrk1 (aa 1-696) and human Slitrk2 (aa 1-845) ...."
Gene products: SLITRK2

Annotated activities:
1. activity of SLITRK2 [cell-based assay, confocal microscopy, over expression analysis: PMID 27273464]
   part of: regulation of synapse organization (occurs in glutamatergic synapse (part of hippocampal formation)) [PMID 27273464]
2. activity of SLITRK2 [cell-based assay, confocal microscopy, over expression analysis: PMID 27273464]
   part of: regulation of synapse organization (occurs in GABA-ergic synapse (part of hippocampal formation)) [PMID 27273464]